Causal activity model. Organism: Mus musculus.

1. activity of Diaph3 [direct assay: PMID 20660154]
   occurs in: cleavage furrow [PMID 20660154]

2. activity of Diaph3 [direct assay: PMID 20660154]
   is causally upstream of or within cytokinesis [direct assay: PMID 20660154]

3. protein binding, enabled by Rhoa [physical interaction: PMID 20660154]

4. protein binding, enabled by Diaph3 [physical interaction: PMID 20660154]

5. protein binding, enabled by Anln [physical interaction: PMID 20660154]

Gene products: Anln, Diaph3, Rhoa

Model: Diaph3, RhoA, Anln mouse PMID:20660154